MNXR149427: R06080

Reaction: 2 alpha-D-glucose (MNXM1105027) = isomaltose (MNXM1107787) + H2O (WATER)
Mass and charge balanced.
Compounds:
- alpha-D-glucose (MNXM1105027; chebi:17925), C6H12O6, charge 0, SMILES OC[C@H]1O[C@H](O)[C@H](O)[C@@H](O)[C@@H]1O
- isomaltose (MNXM1107787; chebi:28189), C12H22O11, charge 0, SMILES OC[C@H]1O[C@H](OC[C@H]2OC(O)[C@H](O)[C@@H](O)[C@@H]2O)[C@H](O)[C@@H](O)[C@@H]1O
- H2O (WATER; mnx:WATER), H2O, charge 0, SMILES [H]O[H]
EC numbers: 3.2.1.10 (oligo-1,6-glucosidase); 3.2.1.20 (alpha-glucosidase); 3.2.1.70 (glucan 1,6-alpha-glucosidase)

The same reaction in each source database:
- SABIO-RK 1830: H2O + Isomaltose = 2 alpha-D-Glucose
- ModelSEED rxn15577 (R06080): H2O + Brachiose = 2 alpha-D-Glucose
